Enzyme: Transferred to 1.3.1.98
EC 1.1.1.158
Class: Oxidoreductases > Acting on the CH-OH group of donors > With NAD+ or NADP+ as acceptor

[Comment]
- Transferred entry: UDP-N-acetylmuramate dehydrogenase. Now EC 1.3.1.98, UDP-N-acetylmuramate dehydrogenase

[History]
- EC 1.1.1.158 created 1976, modified 1983, modified 2002, deleted 2013
